MNXR112478: geranylgeranyl-diphosphate diphosphohydrolase (sclareol-forming)

Reaction: diphosphate + sclareol = (2E,6E,10E)-geranylgeranyl diphosphate + 2 H2O
Mass and charge balanced.
Compounds:
- diphosphate (MNXM11; chebi:33019), HO7P2, charge -3, SMILES [H]OP(=O)([O-])OP(=O)([O-])[O-]
- sclareol (MNXM736950; chebi:9053), C20H36O2, charge 0, SMILES C=C[C@](C)(O)CC[C@@H]1[C@@]2(C)CCCC(C)(C)[C@@H]2CC[C@@]1(C)O
- (2E,6E,10E)-geranylgeranyl diphosphate (MNXM728266; chebi:58756), C20H33O7P2, charge -3, SMILES CC(C)=CCC/C(C)=C/CC/C(C)=C/CC/C(C)=C/COP(=O)([O-])OP(=O)([O-])[O-]
- H2O (WATER; mnx:WATER), H2O, charge 0, SMILES [H]O[H]
EC numbers: 3.1.7.4 (Transferred entry: 4.2.1.133 and 4.2.3.141)

The same reaction in each source database:
- KEGG R08992 (geranylgeranyl-diphosphate diphosphohydrolase (sclareol-forming)): Geranylgeranyl diphosphate + 2 H2O <=> Sclareol + Diphosphate
- ModelSEED rxn14096 (Geranylgeranyl-diphosphate diphosphohydrolase (sclareol-forming); GGPP:sclareol cyclase; R08992; geranylgeranyl pyrophosphate-sclareol cyclase; geranylgeranyl pyrophosphate:sclareol cyclase; geranylgeranyl-diphosphate diphosphohydrolase (sclareol-forming); sclareol cyclase): 2 H2O + Geranylgeranyl diphosphate = PPi + H+ + Sclareol
